MNXR188309: B-ketoacyl synthetase (Iso-C16:1)

Reaction: 2-methylpropanoyl-CoA (MNXM1104531) + 6 malonyl-CoA (MNXM1106093) + 11 NADPH (MNXM738702) = 6 CO2 (MNXM13) + 11 NADP(+) (MNXM5) + 7 CoA (MNXM727276) + Fatty acid (Iso-C16:1) (MNXM8601) + 5 H2O (WATER)
Not balanced or not checked.
Compounds:
- 2-methylpropanoyl-CoA (MNXM1104531; chebi:57338), C25H38N7O17P3S, charge -4, SMILES CC(C)C(=O)SCCNC(=O)CCNC(=O)[C@H](O)C(C)(C)COP(=O)([O-])OP(=O)([O-])OC[C@H]1O[C@@H](N2C=NC3=C2N=CN=C3N)[C@H](O)[C@@H]1OP(=O)([O-])[O-]
- malonyl-CoA (MNXM1106093; chebi:57384), C24H33N7O19P3S, charge -5, SMILES CC(C)(COP(=O)([O-])OP(=O)([O-])OC[C@H]1O[C@@H](N2C=NC3=C2N=CN=C3N)[C@H](O)[C@@H]1OP(=O)([O-])[O-])[C@@H](O)C(=O)NCCC(=O)NCCSC(=O)CC(=O)[O-]
- NADPH (MNXM738702; chebi:57783), C21H26N7O17P3, charge -4, SMILES NC(=O)C1=CN([C@@H]2O[C@H](COP(=O)([O-])OP(=O)([O-])OC[C@H]3O[C@@H](N4C=NC5=C4N=CN=C5N)[C@H](OP(=O)([O-])[O-])[C@@H]3O)[C@@H](O)[C@H]2O)C=CC1
- CO2 (MNXM13; chebi:16526), CO2, charge 0, SMILES O=C=O
- NADP(+) (MNXM5; chebi:58349), C21H25N7O17P3, charge -3, SMILES NC(=O)C1=CC=C[N+]([C@@H]2O[C@H](COP(=O)([O-])OP(=O)([O-])OC[C@H]3O[C@@H](N4C=NC5=C4N=CN=C5N)[C@H](OP(=O)([O-])[O-])[C@@H]3O)[C@@H](O)[C@H]2O)=C1
- CoA (MNXM727276; chebi:57287), C21H32N7O16P3S, charge -4, SMILES CC(C)(COP(=O)([O-])OP(=O)([O-])OC[C@H]1O[C@@H](N2C=NC3=C2N=CN=C3N)[C@H](O)[C@@H]1OP(=O)([O-])[O-])[C@@H](O)C(=O)NCCC(=O)NCCS
- Fatty acid (Iso-C16:1) (MNXM8601; biggM:fa5)
- H2O (WATER; mnx:WATER), H2O, charge 0, SMILES [H]O[H]
EC numbers: 2.3.1.41 (beta-ketoacyl-[acyl-carrier-protein] synthase I)

The same reaction in each source database:
- BiGG KAS5 (B-ketoacyl synthetase (Iso-C16:1)): 6 CO2 CO2 + 7 Coenzyme A + 5 H2O H2O + 11 Nicotinamide adenine dinucleotide phosphate + Fatty acid (Iso-C16:1) = 16 H+ + 6 Malonyl CoA C24H33N7O19P3S + 11 Nicotinamide adenine dinucleotide phosphate - reduced + Isobutyryl-CoA
- ModelSEED rxn10034 (b-ketoacyl synthetase (Iso-C16:1); KAS5): 11 NADPH + 16 H+ + 6 Malonyl-CoA + Isobutyryl-CoA = 5 H2O + 11 NADP + 7 CoA + 6 CO2 + Fatty acid (Iso-C16:1)
